One subsystem of Corynebacterium tuberculostearicum strain DSM 44922 (BioModels MODEL2407310001), a genome-scale metabolic model of Corynebacterium tuberculostearicum: 2 reactions and 4 genes.
The model assigns no subsystems; reactions are grouped by the KEGG pathway of their KEGG reaction, so a group may be only a fragment of its pathway.

reaction | equation | compartment | EC | gene rule | PMID
Lysine decarboxylase | H+ + L-Lysine → 1,5-Diaminopentane + CO2 | cytosol | 4.1.1.18 | WP_005327506.1 or WP_080970354.1 | -
Phenylalanine transaminase | 2-Oxoglutarate + L-Phenylalanine ⇌ L-Glutamate + Phenylpyruvate | cytosol | 2.6.1.1, 2.6.1.5, 2.6.1.57, 2.6.1.9 | WP_179387070.1 or WP_179387426.1 | -

Genes: WP_005327506.1, WP_080970354.1, WP_179387070.1, WP_179387426.1

Subsystem: Tropane, piperidine and pyridine alkaloid biosynthesis